Kif3a (MGI:MGI:107689)
GO-CAM causal activity model. Organism: Mus musculus.

Annotated activities:
- Kif3a has intraciliary transport particle B binding; occurs in metanephros [direct assay: PMID 12821668]
- Kif3a has intraciliary transport particle B binding; occurs in retina [direct assay: PMID 12821668]
- Kif3a has intraciliary transport particle B binding; occurs in testis [direct assay: PMID 12821668]
- Kif3a has microtubule binding [direct assay: PMID 17360631]
- Kif3a acts causally upstream of or within cilium assembly (occurs in heart) [mutant phenotype: PMID 18729223]
- Kif3a acts causally upstream of or within in utero embryonic development [genetic interaction: PMID 19286674]
- Kif3a acts causally upstream of or within dentate gyrus development (occurs in dentate gyrus) [mutant phenotype: PMID 18297065]
- Kif3a acts causally upstream of or within cilium assembly (occurs in epidermis) [mutant phenotype: PMID 21703454]
- Kif3a acts causally upstream of or within smoothened signaling pathway [mutant phenotype: PMID 19286674]
- Kif3a acts causally upstream of or within dorsal/ventral pattern formation (occurs in future spinal cord) [mutant phenotype: PMID 15755804]
- Kif3a acts causally upstream of or within cilium assembly (occurs in fibroblast) [mutant phenotype: PMID 19684112]
- Kif3a acts causally upstream of or within motile cilium assembly (occurs in node) [mutant phenotype: PMID 10330409]
- Kif3a acts causally upstream of or within forebrain development (occurs in forebrain) [mutant phenotype: PMID 28291836]
- Kif3a acts causally upstream of or within dorsal/ventral neural tube patterning (occurs in neural tube) [mutant phenotype: PMID 18590716]
- Kif3a acts causally upstream of or within neural tube development (occurs in neural tube) [mutant phenotype: PMID 10330409]
- Kif3a acts causally upstream of or within heart development (results in development of heart) [mutant phenotype: PMID 18729223]
- Kif3a acts causally upstream of or within kidney development [mutant phenotype: PMID 15067314]
- Kif3a acts causally upstream of or within anterior/posterior pattern specification [mutant phenotype: PMID 10220415]
- Kif3a acts causally upstream of or within cilium assembly (occurs in keratinocyte) [mutant phenotype: PMID 21703454]
- Kif3a acts causally upstream of or within epidermal stem cell homeostasis (occurs in skin) [mutant phenotype: PMID 21429982]
- Kif3a acts causally upstream of or within forebrain development (occurs in neural crest cell; occurs in neural crest) [mutant phenotype: PMID 28291836]
- Kif3a acts causally upstream of or within epidermis development (results in development of epidermis) [mutant phenotype: PMID 21703454]
- Kif3a acts causally upstream of or within neural precursor cell proliferation (occurs in dentate gyrus) [mutant phenotype: PMID 18297065]
- Kif3a acts causally upstream of or within smoothened signaling pathway (occurs in dentate gyrus) [mutant phenotype: PMID 18297065]
- Kif3a acts causally upstream of or within heart looping (occurs in heart) [mutant phenotype: PMID 10330409]
- Kif3a acts causally upstream of or within forebrain development (occurs in neural crest; occurs in neural crest cell) [mutant phenotype: PMID 28291836]
- Kif3a acts causally upstream of or within positive regulation of epithelial cell proliferation [mutant phenotype: PMID 21703454]
- Kif3a acts causally upstream of or within positive regulation of epithelial cell proliferation (occurs in epidermis) [mutant phenotype: PMID 21703454]
- Kif3a acts causally upstream of or within inner ear receptor cell stereocilium organization (occurs in cochlea) [mutant phenotype: PMID 18066062]
- Kif3a acts causally upstream of or within non-motile cilium assembly (occurs in dentate gyrus) [mutant phenotype: PMID 18297065]
- Kif3a acts causally upstream of or within determination of left/right symmetry [mutant phenotype: PMID 15755804]
- Kif3a acts causally upstream of or within forebrain development (occurs in midbrain) [mutant phenotype: PMID 28291836]
- Kif3a acts causally upstream of or within cilium assembly [mutant phenotype: PMID 10220415]
- Kif3a acts causally upstream of or within forebrain development (occurs in surface ectodermal cell; occurs in surface ectoderm) [mutant phenotype: PMID 28291836]
- Kif3a has protein binding; input Kif3b [physical interaction: PMID 12821668]
- Kif3a has protein binding; input Kif17; occurs in retina [physical interaction: PMID 19384852]
- Kif3a has spectrin binding [sequence orthology: PMID 23704327]
Other statements:
- Kif3a (located in cilium (part of kidney cell)) [direct assay: PMID 17825299]
- Kif3a (located in motile cilium (part of node)) [direct assay: PMID 10330409]
- Kif3a (located in neuron projection) [direct assay: PMID 17360631]
- Kif3a (part of kinesin II complex) [direct assay: PMID 19384852]